ABA biosynthesis and mediated signaling

Organism: Oryza sativa
Source: Plant Reactome R-OSA-3899368

Part of: Hormone signaling, transport, and metabolism
Sub-pathways:
- Abscisic acid biosynthesis
- Abscisic acid (ABA) mediated signaling

Genes (sub-pathways included) (35): BZIP23, BZIP46, CPK13, CPK5, LOC_Os01g61210, LOC_Os02g13330, LOC_Os03g20650, LOC_Os07g05940, LOC_Os12g44310, NCED3, NCED5, Os01g0846300, Os02g0245800, Os03g0297600, Os03g0790700, Os03g0790900, Os03g0810800, Os04g0574700, Os05g0489700, Os07g0281700, Os07g0686100, Os09g0456200, PP2C30, PP2C50, PP2C53, PP2C68, PYL10, PYL5, PYL9, SAPK10, SAPK8, SAPK9, UPI0001C7C4DA, UPI0001C7D931, UPI0001C7EA56